anatoxin a
Rattus norvegicus, Comparative Toxicogenomics Database, MeSH C509783

Interactions in context:
- anatoxin a inhibits the reaction [iodo-alpha-bungarotoxin binds to CHRNA7 protein] (PMID 19448648)
